A compound

Properties:
* Formula: C47H70O3
* Exact mass: 682.5325
* Mol weight: 683.05

The compound described above: 2-Octaprenyl-6-methoxy-1,4-benzoquinone
KEGG compound C05813

Cross-references:
* PubChem: 8108
* NIKKAJI: J2.759.805F
